Regulon: T-box(Phe) regulon
Species: Staphylococcus epidermidis ATCC 12228
Database: RegPrecise 3
Biological process: Amino acid metabolism
Effector: Phe-tRNA
Regulator family: RF00230
Regulog: T-box(Phe) - Staphylococcaceae
Regulator type: RNA regulatory element
Size: 2 genes in 1 operons
Method: comparative genomics reconstruction; positions are relative to the first gene's start codon

Regulated operons:
- pheS-pheT. Element: AATAACCTATAAAAA... at -298 (score 74.7). Genes: pheS (SE0831): Phenylalanyl-tRNA synthetase alpha chain (EC 6.1.1.20); pheT (SE0832): Phenylalanyl-tRNA synthetase beta chain (EC 6.1.1.20).
